Candidate Homo sapiens genes, from OCR of the figure and alias matching: MST1, PTEN, PRMT1, OGT, PDK1, SIRT1
Candidate Mus musculus genes, from OCR of the figure and alias matching: Mst1, Pten, Prmt1, Ogt, Pdk1, Sirt1

Caption: Opposing influences on Foxo cellular localization and transcriptional activity. A major pathway of Foxo regulation consists of growth factor–mediated nuclear exclusion and inactivation (top right). Many tumors have been found to contain phosphorylated Akt or inflammation-driven phosphorylated IKKβ as a mechanism of inactivating Foxo tumor-suppressive activity. In addition, a major pathway of Ras-mediated transformation is the Erk-mediated phosphorylation of Foxo (bottom right), which results in its MDM2-mediated ubiquitination and degradation. Opposing these inactivating pathways is oxidative stress (top left), which results in either Jnk- or MST1-mediated Foxo phosphorylation. Nuclear Foxo transcriptional specificity can be altered by SIRT1-mediated deacetylation, which results in a prosurvival program of gene expression. OGT, O-linked β-N-acetylglucosamine transferase; PIP2, phosphatidylinositol-4, 5-bisphosphate; PIP3, phosphatidylinositol-3,4,5-trisphosphate.
Paper: The cunning little vixen: Foxo and the cycle of life and death. Stephen M Hedrick. Nat Immunol. ;10(10):1057-1063. PMC2856448, F1
Pathway figure: Opposing influences on Foxo cellular localization and transcriptional activity
